Regulation of poly-ADP-ribosyltransferase activity of Parp1 by MACROH2A1 (Human)
GO-CAM causal activity model. Organism: Homo sapiens.

Steps, upstream to downstream:
1. poly-ADP-D-ribose modification-dependent protein binding, enabled by MACROH2A1 [GO_REF:0000024]
   input: PARP1 [GO_REF:0000024]
   occurs in: nucleus [GO_REF:0000024]
   part of: regulation of NAD metabolic process (part of regulation of oxidative phosphorylation) [GO_REF:0000024]
   directly negatively regulates (-) step 2 (PARP1 NAD+ poly-ADP-ribosyltransferase activity) [GO_REF:0000024]
2. NAD+ poly-ADP-ribosyltransferase activity, enabled by PARP1 [PMID 33186521]
   occurs in: nucleus [PMID 17177976]
   part of: protein poly-ADP-ribosylation [PMID 15674325]

Gene products: MACROH2A1, PARP1